ap1b1 (ZFIN:ZDB-GENE-061025-1)
GO-CAM causal activity model. Organism: Danio rerio.

Annotated activities:
- ap1b1 acts causally upstream of or within regulation of protein localization to plasma membrane [PMID 23593334]
- ap1b1 acts causally upstream of or within neuromast development [PMID 9491988]
- ap1b1 acts causally upstream of or within inner ear development [PMID 9491988]
- ap1b1 acts causally upstream of or within regulation of sodium ion transmembrane transporter activity [PMID 23593334]
- ap1b1 acts causally upstream of or within detection of mechanical stimulus involved in sensory perception [PMID 9491988]
- ap1b1 acts causally upstream of or within endocytosis [PMID 10526320]
- ap1b1 acts causally upstream of or within hair cell differentiation [PMID 10526320]